Organism: Mammalia
Source: CORUM 5.0

Subunits:
1. Adam17
2. GH1
3. GHR

Complex: ADAM17-GH1-GHR complex